Participants:
- (E)-2,4-dihydroxycinnamoyl-CoA [trans-2,4-dihydroxy-cinnamoyl-CoA(4−)]: CHEBI:142398; formula C30H38N7O19P3S, charge -4; SMILES CC(C)(COP(=O)([O-])OP(=O)([O-])OC[C@H]1O[C@@H](n2cnc3c(N)ncnc32)[C@H](O)[C@@H]1OP(=O)([O-])[O-])[C@@H](O)C(=O)NCCC(=O)NCCSC(=O)/C=C/c1ccc(O)cc1O
- umbelliferone: CHEBI:27510; formula C9H6O3, charge 0; SMILES O=c1ccc2ccc(O)cc2o1
- CoA [coenzyme A(4−)]: CHEBI:57287; formula C21H32N7O16P3S, charge -4; SMILES CC(C)(COP(=O)([O-])OP(=O)([O-])OC[C@H]1O[C@@H](n2cnc3c(N)ncnc32)[C@H](O)[C@@H]1OP(=O)([O-])[O-])[C@@H](O)C(=O)NCCC(=O)NCCS
Reaction SMILES (left to right): CC(C)(COP(=O)([O-])OP(=O)([O-])OC[C@H]1O[C@@H](N2C=NC3=C2N=CN=C3N)[C@H](O)[C@@H]1OP(=O)([O-])[O-])[C@@H](O)C(=O)NCCC(=O)NCCSC(=O)/C=C/C1=CC=C(O)C=C1O>>O=C1/C=C\C2=CC=C(O)C=C2O1.CC(C)(COP(=O)([O-])OP(=O)([O-])OC[C@H]1O[C@@H](N2C=NC3=C2N=CN=C3N)[C@H](O)[C@@H]1OP(=O)([O-])[O-])[C@@H](O)C(=O)NCCC(=O)NCCS
Status: approved, chemically balanced.

Literature: PMID:22169019, PMID:22168819

These participants make up RHEA:57872: (E)-2,4-dihydroxycinnamoyl-CoA = umbelliferone + CoA
Cross-references: MetaCyc RXN-12350
Comment: This reaction can occur spontaneously.
